One subsystem of iCstr1115FB23 (BioModels MODEL2304270002), a genome-scale metabolic model of Corynebacterium striatum: 111 reactions and 124 genes.

reaction | equation | compartment | EC | gene rule | PMID
3-hydroxycinnamate hydroxylase | 3-hydroxycinnamic acid + H+ + NADH + O2 => 2,3-dihydroxicinnamic acid + H2O + NAD+ | default | 1.14.13.127 | I6I72_RS07430 [I6I72_07430] | -
2,3-dihydroxycinnamate 1,2-dioxygenase | 2,3-dihydroxicinnamic acid + O2 => H+ + 2-hydroxy-6-ketononatrienedioate | default | 1.13.11.16 | - | -
Aldehyde dehydrogenase  formaldehyde  NAD | Formaldehyde + H2O + NAD+ => Formate + 2 H+ + NADH | default | 1.2.1.46 | I6I72_RS01225 [I6I72_01225] or I6I72_RS05650 [I6I72_05650] | -
Formate dehydrogenase | Formate + NAD+ => CO2 + NADH | default | 1.2.1.2 | fdhD [I6I72_04740] or (I6I72_RS01990 [I6I72_01990] and fdnG [I6I72_01995]) | -
Formate-tetrahydrofolate ligase | ATP + Formate + 5,6,7,8-Tetrahydrofolate => 10-Formyltetrahydrofolate + ADP + Phosphate | default | 6.3.4.3 | I6I72_RS00460 [I6I72_00460] | -
Methenyltetrahydrofolate cyclohydrolase | H2O + 5,10-Methenyltetrahydrofolate <=> 10-Formyltetrahydrofolate + H+ | default | 1.5.1.15, 3.5.4.9 | I6I72_RS00460 [I6I72_00460] or I6I72_RS04305 [I6I72_04305] | -
Aldehyde dehydrogenase (phenylacetaldehyde, NAD) | H2O + NAD+ + Phenylacetaldehyde <=> 2 H+ + NADH + Phenylacetic acid | default | 1.2.1.39, 1.2.1.5 | exaC [I6I72_08920] | -
Phenylacetate-CoA ligase | ATP + CoA + Phenylacetic acid => AMP + Phenylacetyl-CoA + Diphosphate | default | 6.2.1.30 | I6I72_RS08040 [I6I72_08040] | -
Allophanate hydrolase | Allophanate + H2O + 3 H+ => 2 CO2 + 2 Ammonium | default | 3.5.1.54 | I6I72_RS03785 [I6I72_03785] | -
Aspartate kinase | L-Aspartate + ATP <=> 4-Phospho-L-aspartate + ADP | default | 2.7.2.4 | I6I72_RS06190 [I6I72_06190] | -
Aspartate-semialdehyde dehydrogenase | L-Aspartate 4-semialdehyde + NADP+ + Phosphate <=> 4-Phospho-L-aspartate + H+ + NADPH | default | 1.2.1.11 | I6I72_RS06185 [I6I72_06185] | -
Carbamate kinase | ATP + CO2 + Ammonium <=> ADP + Carbamoyl phosphate + 2 H+ | default | 2.7.2.2 | arcC [I6I72_13425] | -
Cyanide sulfurtransferase | Hydrogen cyanide + Thiosulfate => 2 H+ + Sulfite + Thiocyanate | default | 2.8.1.1 | I6I72_RS08975 [I6I72_08975] or I6I72_RS09215 [I6I72_09215] or I6I72_RS04025 [I6I72_04025] | -
Dihydroxyacetone kinase | ATP + Dihydroxyacetone => ADP + Dihydroxyacetone phosphate + H+ | default | 2.7.1.29 | I6I72_RS11130 [I6I72_11130] | -
Fructose-bisphosphate aldolase | D-Fructose 1,6-bisphosphate <=> Dihydroxyacetone phosphate + Glyceraldehyde 3-phosphate | default | 4.1.2.13 | fbaA [I6I72_09000] | -
Methylglyoxal synthase | Dihydroxyacetone phosphate => Methylglyoxal + Phosphate | default | 4.2.3.3 | none (spontaneous) | -
Triose-phosphate isomerase | Dihydroxyacetone phosphate <=> Glyceraldehyde 3-phosphate | default | 5.3.1.1 | tpiA [I6I72_00715] | -
Glyceraldehyde-3-phosphate dehydrogenase | Glyceraldehyde 3-phosphate + NAD+ + Phosphate <=> 3-Phospho-D-glyceroyl phosphate + H+ + NADH | default | 1.2.1.12, 1.2.1.59 | gap [I6I72_00725] or I6I72_RS02365 [I6I72_02365] | -
Phosphoglycerate kinase | 3-Phospho-D-glycerate + ATP <=> 3-Phospho-D-glyceroyl phosphate + ADP | default | 2.7.2.3 | I6I72_RS00720 [I6I72_00720] | -
Transaldolase | Glyceraldehyde 3-phosphate + Sedoheptulose 7-phosphate <=> D-Erythrose 4-phosphate + D-Fructose 6-phosphate | default | 2.2.1.2 | tal [I6I72_00690] | -
Transketolase | D-Erythrose 4-phosphate + D-Xylulose 5-phosphate <=> D-Fructose 6-phosphate + Glyceraldehyde 3-phosphate | default | 2.2.1.1 | tkt [I6I72_00685] | -
3 4 dihydroxyphenylacetate 2 3 dioxygenase | 3-4-Dihydroxyphenylacetate + O2 => 2-Hydroxy-5-carboxymethylmuconate-Semialdehyde + H+ | default | 1.13.11.15 | - | -
4 carboxy 2 hydroxymuconate 6 semialdehyde dehydrogenase | 2-Hydroxy-5-carboxymethylmuconate-Semialdehyde + H2O + NAD+ => 5-Carboxymethyl-2-hydroxymuconate + 2 H+ + NADH | default | 1.1.1.312, 1.2.1.60 | hpaE [I6I72_07450] | -
5 carboxymethyl 2 hydroxymuconate delta isomerase | 5-Carboxymethyl-2-hydroxymuconate => 5-Carboxy-2-oxohept-3-enedioate | default | 5.3.3.10 | - | -
Fumarase | Fumarate + H2O <=> L-Malate | default | 4.2.1.2 | I6I72_RS02115 [I6I72_02115] | -
Malate dehydrogenase | L-Malate + NAD+ <=> H+ + NADH + Oxaloacetate | default | 1.1.1.299, 1.1.1.37 | I6I72_RS10545 [I6I72_10545] or I6I72_RS10845 [I6I72_10845] or I6I72_RS13455 [I6I72_13455] | -
Aspartate transaminase | 2-Oxoglutarate + L-Aspartate <=> L-Glutamate + Oxaloacetate | default | 2.6.1.1 | I6I72_RS08750 [I6I72_08750] | -
L-alanine transaminase | 2-Oxoglutarate + L-Alanine <=> L-Glutamate + Pyruvate | default | 2.6.1.2 | I6I72_RS08750 [I6I72_08750] or dapC [I6I72_01900] | -
5-aminopentanoate:2-oxoglutarate aminotransferase | 5-Aminopentanoate + 2-Oxoglutarate <=> L-Glutamate + 5-Oxopentanoate | default | 2.6.1.48 | - | -
Glutamine synthetase | ATP + L-Glutamate + Ammonium => ADP + L-Glutamine + H+ + Phosphate | default | 6.3.1.2 | I6I72_RS11270 [I6I72_11270] or glnA [I6I72_11430] | -
Glutamate dehydrogenase (NADP) | L-Glutamate + H2O + NADP+ <=> 2-Oxoglutarate + H+ + NADPH + Ammonium | default | 1.4.1.13, 1.4.1.3, 1.4.1.4 | gdhA [I6I72_11955] | -
4-aminobutyrate transaminase | 4-Aminobutanoate + 2-Oxoglutarate => L-Glutamate + Succinic semialdehyde | default | 2.6.1.19 | gabT [I6I72_03585] | -
Glutamyl-tRNA synthetase | ATP + L-Glutamate + TRNA (Glu) => AMP + L-Glutamyl-tRNA(Glu) + Diphosphate | default | 6.1.1.17, 6.1.1.24 | gltX [I6I72_00995] or gluQRS [I6I72_06305] | -
Glutamyl-tRNA reductase | L-Glutamyl-tRNA(Glu) + H+ + NADPH => L-Glutamate 1-semialdehyde + NADP+ + TRNA (Glu) | default | 1.2.1.70 | I6I72_RS05295 [I6I72_05295] | -
Glutamate-1-semialdehyde aminotransferase | L-Glutamate 1-semialdehyde <=> 5-Amino-4-oxopentanoate | default | 5.4.3.8 | hemL [I6I72_05225] | -
Porphobilinogen synthase | 2 5-Amino-4-oxopentanoate => 2 H2O + H+ + Porphobilinogen | default | 4.2.1.24 | hemB [I6I72_05280] | -
Hydroxymethylbilane synthase | H2O + 4 Porphobilinogen => Hydroxymethylbilane + 4 Ammonium | default | 2.5.1.61, 4.3.1.8 | hemC [I6I72_05290] | -
Uroporphyrinogen-III synthase | Hydroxymethylbilane => H2O + Uroporphyrinogen III | default | 4.2.1.75 | I6I72_RS05285 [I6I72_05285] | -
Uroporphyrinogen methyltransferase | 2 S-Adenosyl-L-methionine + Uroporphyrinogen III => 2 S-Adenosyl-L-homocysteine + Dihydrosirohydrochlorin + H+ | default | 2.1.1.107 | cobA [I6I72_03460] | -
Sirohydrochlorin dehydrogenase (NAD) | Dihydrosirohydrochlorin + NAD+ => 2 H+ + NADH + Sirohydrochlorin | default | 1.3.1.76 | cobA [I6I72_03460] | -
Phosphoserine transaminase | 3-Phosphohydroxypyruvate + L-Glutamate => 2-Oxoglutarate + O-Phospho-L-serine | default | 2.6.1.52 | serC [I6I72_03010] | -
Isocitrate dehydrogenase (NADP) | Isocitrate + NADP+ <=> 2-Oxoglutarate + CO2 + NADPH | default | 1.1.1.42 | I6I72_RS04220 [I6I72_04220] or I6I72_RS04195 [I6I72_04195] | -
Succinyldiaminopimelate transaminase | 2-Oxoglutarate + N-Succinyl-LL-2,6-diaminoheptanedioate <=> L-Glutamate + N-Succinyl-2-L-amino-6-oxoheptanedioate | default | 2.6.1.17 | I6I72_RS13450 [I6I72_13450] or dapC [I6I72_01900] or I6I72_RS03080 [I6I72_03080] | -
Phosphoserine phosphatase (L-serine) | H2O + O-Phospho-L-serine => Phosphate + L-Serine | default | 3.1.3.3 | I6I72_RS00585 [I6I72_00585] or (I6I72_RS07045 [I6I72_07045] and I6I72_RS05305 [I6I72_05305] and serB [I6I72_09855]) | -
Glycine hydroxymethyltransferase, reversible | L-Serine + 5,6,7,8-Tetrahydrofolate <=> Glycine + H2O + 5,10-Methylenetetrahydrofolate | default | 2.1.2.1 | glyA [I6I72_02175] | -
Methylenetetrahydrofolate dehydrogenase (NADP) | 5,10-Methylenetetrahydrofolate + NADP+ <=> 5,10-Methenyltetrahydrofolate + NADPH | default | 1.5.1.5 | I6I72_RS04305 [I6I72_04305] | -
5,10-methylenetetrahydrofolate reductase (NADH) | H+ + 5,10-Methylenetetrahydrofolate + NADH => 5-Methyltetrahydrofolate + NAD+ | default | 1.5.1.20 | I6I72_RS07125 [I6I72_07125] | -
5 10 methylenetetrahydrofolatereductase  NADPH | H+ + 5,10-Methylenetetrahydrofolate + NADPH => 5-Methyltetrahydrofolate + NADP+ | default | 1.5.1.20 | I6I72_RS07125 [I6I72_07125] | -
Serine O-acetyltransferase | Acetyl-CoA + L-Serine <=> O-Acetyl-L-serine + CoA | default | 2.3.1.30 | epsC [I6I72_09715] | -
Cysteine synthase | O-Acetyl-L-serine + Hydrogen sulfide => Acetate + L-Cysteine | default | 2.5.1.47, 2.5.1.65 | cysK [I6I72_09720] | -
Acetate kinase | Acetate + ATP <=> Acetyl phosphate + ADP | default | 2.7.2.1, 2.7.2.15 | purT [I6I72_09030] or I6I72_RS09055 [I6I72_09055] | -
Phosphotransacetylase | Acetyl-CoA + Phosphate <=> Acetyl phosphate + CoA | default | 2.3.1.8 | pta [I6I72_09050] | -
Succinyl-CoA:acetate CoA transferase | Acetate + Succinyl-CoA <=> Acetyl-CoA + Succinate | default | 2.8.3.18 | I6I72_RS09645 [I6I72_09645] | -
Acetyl-CoA C-acetyltransferase | 2 Acetyl-CoA <=> Acetoacetyl-CoA + CoA | default | 2.3.1.9 | I6I72_RS07995 [I6I72_07995] or I6I72_RS02460 [I6I72_02460] or I6I72_RS03815 [I6I72_03815] | -
3-hydroxyacyl-CoA dehydrogenase (acetoacetyl-CoA) | Acetoacetyl-CoA + H+ + NADH <=> (S)-3-Hydroxybutanoyl-CoA + NAD+ | default | 1.1.1.35 | I6I72_RS07985 [I6I72_07985] or I6I72_RS02425 [I6I72_02425] | -
3-hydroxyacyl-CoA dehydratase (3-hydroxybutanoyl-CoA) | (S)-3-Hydroxybutanoyl-CoA <=> Crotonoyl-CoA + H2O | default | 4.2.1.150, 4.2.1.17, 4.2.1.55 | I6I72_RS08000 [I6I72_08000] or I6I72_RS02450 [I6I72_02450] | -
3-hydroxyacyl-CoA dehydrogenase (acetoacetyl-CoA) | (S)-3-Hydroxybutanoyl-CoA + NAD+ => Acetoacetyl-CoA + H+ + NADH | default | 1.1.1.35 | I6I72_RS07985 [I6I72_07985] or I6I72_RS02425 [I6I72_02425] | -
Acetyl-CoA carboxylase | Acetyl-CoA + ATP + Bicarbonate => ADP + H+ + Malonyl CoA + Phosphate | default | 6.4.1.2 | I6I72_RS04030 [I6I72_04030] or I6I72_RS03790 [I6I72_03790] | -
Citrate synthase | Acetyl-CoA + H2O + Oxaloacetate => Citrate + CoA + H+ | default | 2.3.3.1, 2.3.3.16, 2.3.3.3 | I6I72_RS03005 [I6I72_03005] | -
Succinyl-CoA synthetase (ADP-forming) | ATP + CoA + Succinate <=> ADP + Phosphate + Succinyl-CoA | default | 6.2.1.5 | I6I72_RS09645 [I6I72_09645] or (sucD [I6I72_07180] and sucC [I6I72_07185]) | -
Succinyl-coA reductase (NADPH) | H+ + NADPH + Succinyl-CoA <=> CoA + NADP+ + Succinic semialdehyde | default | 1.2.1.76 | I6I72_RS07470 [I6I72_07470] | -
Succinate-semialdehyde dehydrogenase (NAD) | H2O + NAD+ + Succinic semialdehyde => 2 H+ + NADH + Succinate | default | 1.2.1.16, 1.2.1.24 | I6I72_RS07470 [I6I72_07470] or I6I72_RS02055 [I6I72_02055] or I6I72_RS03570 [I6I72_03570] or I6I72_RS03580 [I6I72_03580] | -
Succinate-semialdehyde dehydrogenase (NADP) | H2O + NADP+ + Succinic semialdehyde => 2 H+ + NADPH + Succinate | default | 1.2.1.16, 1.2.1.79 | I6I72_RS07470 [I6I72_07470] or I6I72_RS02055 [I6I72_02055] or I6I72_RS03570 [I6I72_03570] or I6I72_RS03580 [I6I72_03580] or I6I72_RS06445 [I6I72_06445] | -
Tetrahydrodipicolinate succinylase | H2O + Succinyl-CoA + 2,3,4,5-Tetrahydrodipicolinate => CoA + N-Succinyl-2-L-amino-6-oxoheptanedioate | default | 2.3.1.117 | dapD [I6I72_01875] | -
Glutarate-semialdehyde:NAD+ oxidoreductase | H2O + NAD+ + 5-Oxopentanoate <=> Glutarate + 2 H+ + NADH | default | 1.2.1.20 | I6I72_RS07470 [I6I72_07470] or I6I72_RS03570 [I6I72_03570] | -
L-lactate dehydrogenase | L-Lactate + NAD+ <=> H+ + NADH + Pyruvate | default | 1.1.1.27 | I6I72_RS08375 [I6I72_08375] or I6I72_RS13455 [I6I72_13455] | -
Pyruvate carboxylase | ATP + Bicarbonate + Pyruvate => ADP + H+ + Oxaloacetate + Phosphate | default | 6.4.1.1 | I6I72_RS04040 [I6I72_04040] | -
Phosphoenolpyruvate carboxykinase (GTP) | GTP + Oxaloacetate => CO2 + GDP + Phosphoenolpyruvate | default | 4.1.1.32 | I6I72_RS08635 [I6I72_08635] | -
Enolase | D-Glycerate 2-phosphate <=> H2O + Phosphoenolpyruvate | default | 4.2.1.11 | eno [I6I72_02255] | -
Phosphoenolpyruvate carboxylase | CO2 + H2O + Phosphoenolpyruvate => H+ + Oxaloacetate + Phosphate | default | 4.1.1.31 | ppc [I6I72_04245] | -
Pyruvate kinase | ADP + H+ + Phosphoenolpyruvate => ATP + Pyruvate | default | 2.7.1.40 | pyk [I6I72_11925] | -
Pyruvate dehydrogenase | CoA + NAD+ + Pyruvate => Acetyl-CoA + CO2 + NADH | default | 1.2.1.51, 1.2.4.1, 1.8.1.4, 2.3.1.12 | (aceE [I6I72_11195] and sucB [I6I72_11475]) or (aceE [I6I72_11195] and sucB [I6I72_11475] and lpdA [I6I72_05605]) | -
Pyruvate formate lyase | CoA + Pyruvate => Acetyl-CoA + Formate | default | 2.3.1.54 | I6I72_RS09940 [I6I72_09940] or pflA [I6I72_09950] or (I6I72_RS09940 [I6I72_09940] and pflA [I6I72_09950]) | -
Glycolaldehyde dehydrogenase | Glycolaldehyde + H2O + NAD+ => Glycolate + 2 H+ + NADH | default | 1.2.1.21 | exaC [I6I72_08920] | -
Glycolate oxidase | Glycolate + O2 => Glyoxylate + Hydrogen peroxide | default | 1.1.3.15 | I6I72_RS01730 [I6I72_01730] | -
Glycolate dehydrogenase (NAD) | Glyoxylate + H+ + NADH => Glycolate + NAD+ | default | 1.1.1.26, 1.1.1.29, 1.1.1.79 | I6I72_RS10645 [I6I72_10645] or I6I72_RS05240 [I6I72_05240] | -
Glycolate dehydrogenase (NADP) | Glyoxylate + H+ + NADPH => Glycolate + NADP+ | default | 1.1.1.79 | I6I72_RS10645 [I6I72_10645] | -
Gluconokinase | ATP + D-Gluconate <=> 6-Phospho-D-gluconate + ADP + H+ | default | 2.7.1.12 | - | -
Phosphogluconate dehydrogenase | 6-Phospho-D-gluconate + NADP+ => CO2 + NADPH + D-Ribulose 5-phosphate | default | 1.1.1.351, 1.1.1.44 | gndA [I6I72_00305] | -
Ribulose 5-phosphate 3-epimerase | D-Ribulose 5-phosphate <=> D-Xylulose 5-phosphate | default | 5.1.3.1 | rpe [I6I72_00775] | -
3-hydroxyadipyl-CoA dehydrogenase (NAD+) | (3S)-3-Hydroxyadipyl-CoA + NAD+ <=> H+ + NADH + 3-Oxoadipyl-CoA | default | 1.1.1.157, 1.1.1.35 | - | -
3-oxoadipyl-CoA thiolase | CoA + 3-Oxoadipyl-CoA => Acetyl-CoA + Succinyl-CoA | default | 2.3.1.16, 2.3.1.174 | I6I72_RS07995 [I6I72_07995] | -
4-hydroxy-2-oxopentanoate aldolase | 4-Hydroxy-2-oxopentanoate => Acetaldehyde + Pyruvate | default | 4.1.2.n4, 4.1.3.39 | - | -
Alcohol dehydrogenase  reverse rxn  acetaldehyde   ethanol | Acetaldehyde + H+ + NADH <=> Ethanol + NAD+ | default | 1.1.1.1, 1.1.1.71 | I6I72_RS12725 [I6I72_12725] or I6I72_RS01225 [I6I72_01225] or I6I72_RS02295 [I6I72_02295] | -
Alcohol dehydrogenase (ethanol) | Ethanol + NAD+ <=> Acetaldehyde + H+ + NADH | default | 1.1.1.1, 1.1.1.71 | I6I72_RS02295 [I6I72_02295] | -
Alcohol dehydrogenase (ethanol, NADP) | Ethanol + NADP+ <=> Acetaldehyde + H+ + NADPH | default | 1.1.1.1, 1.1.1.184, 1.1.1.2, 1.1.1.21, 1.1.1.71 | I6I72_RS01225 [I6I72_01225] | -
Aldehyde dehydrogenase (acetaldehyde, NAD) | Acetaldehyde + H2O + NAD+ => Acetate + 2 H+ + NADH | default | 1.2.1.3, 1.2.1.5 | I6I72_RS07485 [I6I72_07485] or exaC [I6I72_08920] | -
Aldehyde dehydrogenase (acetaldehyde, NADP) | Acetaldehyde + H2O + NADP+ => Acetate + 2 H+ + NADPH | default | 1.2.1.-, 1.2.1.4, 1.2.1.5 | I6I72_RS07485 [I6I72_07485] or exaC [I6I72_08920] | -
Hydroxypyruvate reductase (NADH) | H+ + Hydroxypyruvate + NADH => (R)-Glycerate + NAD+ | default | 1.1.1.26, 1.1.1.29, 1.1.1.81 | I6I72_RS10645 [I6I72_10645] | -
Glycerate kinase | ATP + (R)-Glycerate => D-Glycerate 2-phosphate + ADP + H+ | default | 2.7.1.165, 2.7.1.31 | I6I72_RS12845 [I6I72_12845] or I6I72_RS11950 [I6I72_11950] | -
Phosphoglycerate mutase | D-Glycerate 2-phosphate <=> 3-Phospho-D-glycerate | default | 5.4.2.1, 5.4.2.11, 5.4.2.12 | I6I72_RS08410 [I6I72_08410] or I6I72_RS10695 [I6I72_10695] or I6I72_RS05350 [I6I72_05350] | -
Phosphoglycerate dehydrogenase | 3-Phospho-D-glycerate + NAD+ => 3-Phosphohydroxypyruvate + H+ + NADH | default | 1.1.1.95 | I6I72_RS10645 [I6I72_10645] or serA [I6I72_01070] | -
Homoserine dehydrogenase (NADPH) | L-Homoserine + NADP+ <=> L-Aspartate 4-semialdehyde + H+ + NADPH | default | 1.1.1.3 | I6I72_RS01580 [I6I72_01580] | -
Homoserine kinase | ATP + L-Homoserine => ADP + H+ + O-Phospho-L-homoserine | default | 2.7.1.39 | thrB [I6I72_01575] | -
Threonine synthase | H2O + O-Phospho-L-homoserine => Phosphate + L-Threonine | default | 4.2.3.1 | thrC [I6I72_11305] | -
Threonine aldolase | L-Threonine => Acetaldehyde + Glycine | default | 4.1.2.48, 4.1.2.5 | I6I72_RS04445 [I6I72_04445] | -
Lactaldehyde dehydrogenase | H2O + L-Lactaldehyde + NAD+ => 2 H+ + L-Lactate + NADH | default | 1.2.1.22 | exaC [I6I72_08920] | -
2-oxo-hept-3-ene-1,7-dioate hydratase | 2-Oxohept-3-ene-1,7-dioate + H2O => 2,4-Dihydroxyhept-2-enedioate | default | 4.2.1.- | hpaH [I6I72_07460] | -
2,4-dihydroxyhept-2-ene-1,7-dioic acid aldolase | 2,4-Dihydroxyhept-2-enedioate => Pyruvate + Succinic semialdehyde | default | 4.1.2.52 | I6I72_RS07465 [I6I72_07465] | -
Propanoyl-CoA:NADP+ 2-oxidoreductase | NADP+ + Propanoyl-CoA <=> H+ + NADPH + Propenoyl-CoA | default | 1.3.1.-, 1.3.1.84 | I6I72_RS08055 [I6I72_08055] | -
6-phosphogluconolactonase | 6-phospho-D-glucono-1,5-lactone + H2O => 6-Phospho-D-gluconate + H+ | default | 3.1.1.31 | pgl [I6I72_00705] | -
Propionyl-CoA carboxylase | ATP + Bicarbonate + Propanoyl-CoA => ADP + H+ + (S)-Methylmalonyl-CoA + Phosphate | default | 6.4.1.3 | I6I72_RS03985 [I6I72_03985] and I6I72_RS04030 [I6I72_04030] | -
Pyridoxine:NADP+ 4-oxidoreductase | H+ + NADPH + Pyridoxal => NADP+ + Pyridoxine | default | 1.1.1.65 | I6I72_RS05530 [I6I72_05530] | -
Sulfate adenylyltransferase | ATP + H+ + Sulfate => Adenosine 5'-phosphosulfate + Diphosphate | default | 2.7.7.4 | cysD [I6I72_08825] and I6I72_RS08830 [I6I72_08830] | -
Adenylyl-sulfate kinase | Adenosine 5'-phosphosulfate + ATP => ADP + H+ + 3'-Phosphoadenylyl sulfate | default | 2.7.1.25 | I6I72_RS08830 [I6I72_08830] | -
3'-Phospho-5'-adenylyl sulfate 3'-phosphohydrolase | H2O + 3'-Phosphoadenylyl sulfate => Adenosine 5'-phosphosulfate + Phosphate | default | 3.1.3.7 | I6I72_RS02925 [I6I72_02925] | -
Phosphoadenylyl-sulfate reductase (thioredoxin) | 3'-Phosphoadenylyl sulfate + Reduced thioredoxin => 2 H+ + Adenosine 3',5'-bisphosphate + Sulfite + Oxidized thioredoxin | default | 1.8.4.8 | trxA [I6I72_07300] or trxA [I6I72_08225] or I6I72_RS08820 [I6I72_08820] | -
Succinyl-diaminopimelate desuccinylase | H2O + N-Succinyl-LL-2,6-diaminoheptanedioate => LL-2,6-Diaminoheptanedioate + Succinate | default | 3.5.1.18 | dapE [I6I72_01865] or I6I72_RS06805 [I6I72_06805] | -
Diaminopimelate epimerase | LL-2,6-Diaminoheptanedioate <=> Meso-2,6-Diaminoheptanedioate | default | 5.1.1.7 | dapF [I6I72_12535] | -
Diaminopimelate decarboxylase | Meso-2,6-Diaminoheptanedioate + H+ => CO2 + L-Lysine | default | 4.1.1.20 | lysA [I6I72_01585] | -
Lysine decarboxylase | H+ + L-Lysine => 1,5-Diaminopentane + CO2 | default | 4.1.1.18 | I6I72_RS01860 [I6I72_01860] | -

Subsystem: Microbial metabolism in diverse environments